herbimycin
Rattus norvegicus, Comparative Toxicogenomics Database, MeSH C020754

Herbimycin results in decreased expression of mRNA:
- Ptgs2 (PMID 11133817)

Herbimycin results in decreased activity of protein:
- Stat1 (PMID 10825233)

Interactions in context:
- herbimycin inhibits the reaction [Tetrachlorodibenzodioxin results in increased activity of [[CEBPA protein binds to CEBPB protein] which binds to PTGS2 promoter]] (PMID 11133817)
- herbimycin inhibits the reaction [Methylcholanthrene results in increased activity of CYP1A1 protein] (PMID 14987951)
- herbimycin inhibits the reaction [Omeprazole results in increased activity of CYP1A1 protein] (PMID 14987951)
- herbimycin inhibits the reaction [Omeprazole results in increased expression of CYP1A1 mRNA] (PMID 14987951)
- herbimycin inhibits the reaction [Omeprazole results in increased expression of CYP1A1 protein] (PMID 14987951)
- herbimycin inhibits the reaction [Thiabendazole results in increased activity of CYP1A1 protein] (PMID 14987951)
- herbimycin inhibits the reaction [Thiabendazole results in increased expression of CYP1A1 mRNA] (PMID 14987951)
- herbimycin inhibits the reaction [Thiabendazole results in increased expression of CYP1A1 protein] (PMID 14987951)
- herbimycin inhibits the reaction [Asbestos, Crocidolite results in increased expression of FOS mRNA] (PMID 9242432)
- herbimycin inhibits the reaction [Chlorpromazine results in decreased expression of IBSP mRNA] (PMID 16294319)
- herbimycin inhibits the reaction [[IFNG protein results in increased phosphorylation of and results in increased activity of STAT1 protein] which results in increased expression of NOS2 mRNA] (PMID 10825233)
- herbimycin inhibits the reaction [IL1B protein results in decreased expression of VLDLR protein] (PMID 15808840)
- herbimycin inhibits the reaction [IL1B protein results in increased activity of TAC1 protein] (PMID 14622206)
- herbimycin inhibits the reaction [IL1B protein results in increased expression of TAC1 mRNA] (PMID 14622206)
- herbimycin promotes the reaction [Adenosine Triphosphate results in increased activity of P2RX1] (PMID 11930156)
- herbimycin inhibits the reaction [Tetrachlorodibenzodioxin results in increased expression of PTGS2 mRNA] (PMID 11133817)

Effects on cell and tissue processes:
- herbimycin results in increased apoptotic process, in Thymocytes, Cells, Cultured (PMID 11377554)
